Organism: Oryza sativa

Steps, following the curated links (steps without a link are placed after those that make their inputs):

Step 1. 18:1-16:0-MGDG->18:1-16:1-MGDG
18:1-16:0-MGDG is converted into 18:1-16:1-MGDG by enzymatic activity of an unknown gene product.
Inputs: 18:1-16:0-MGDG
Outputs: 18:1-16:1-MGDG
Location: cytosol
Followed by: step 3, step 2

Step 2. 18:1-16:1-MGDG->18:2-16:1-MGDG
18:1-16:1-MGDG is converted into 18:2-16:1-MGDG by enzymatic activity of omega-6 fatty acid desaturase.
Inputs: 18:1-16:1-MGDG
Outputs: 18:2-16:1-MGDG
Location: cytosol
Catalysed by: Omega-6-fatty acid desaturase, omega-6 fatty acid desaturase activity
Where:
  Omega-6-fatty acid desaturase = any of fatty acid desaturase (LOC_OS07G23430.1), fatty acid desaturase (LOC_OS07G23410.1) (Os07g0416900), fatty acid desaturase (LOC_OS02G48560.1) (Os02g0716500), omega-6 fatty acid desaturase (LOC_OS08G34220.1) (LOC127781876)
Followed by: step 12

Step 3. 18:1-16:1-MGDG->18:1-16:2-MGDG
18:1-16:1-MGDG is converted into 18:1-16:2-MGDG by enzymatic activity of omega-6 fatty acid desaturase.
Inputs: 18:1-16:1-MGDG
Outputs: 18:1-16:2-MGDG
Location: cytosol
Catalysed by: Omega-6-fatty acid desaturase, omega-6 fatty acid desaturase activity
Followed by: step 6, step 4

Step 4. 18:1-16:2-MGDG->18:2-16:2-MGDG
18:1-16:2-MGDG is converted into 18:2-16:2-MGDG by enzymatic activity of omega-6 fatty acid desaturase.
Inputs: 18:1-16:2-MGDG
Outputs: 18:2-16:2-MGDG
Location: cytosol
Catalysed by: Omega-6-fatty acid desaturase, omega-6 fatty acid desaturase activity
Followed by: step 16, step 5

Step 5. 18:2-16:2-MGDG->18:3-16:2-MGDG
18:2-16:2-MGDG is converted into 18:3-16:2-MGDG by enzymatic activity of omega-3 fatty acid desaturase.
Inputs: 18:2-16:2-MGDG
Outputs: 18:3-16:2-MGDG
Location: cytosol
Catalysed by: Omega-3 fatty acid desaturase, omega-3 fatty acid desaturase activity (EC 1.14.99)
Where:
  Omega-3 fatty acid desaturase = any of omega-3 fatty acid desaturase (LOC_OS07G49310.1) (Os07g0693800), omega-3 fatty acid desaturase (LOC_OS03G18070.1), omega-3 fatty acid desaturase (LOC_OS11G01340.1), fatty acid desaturase (LOC_OS12G01370.1) (Os12g0104400)
Followed by: step 14

Step 6. 18:1-16:2-MGDG->18:1-16:3-MGDG
18:1-16:2-MGDG is converted into 18:1-16:3-MGDG by enzymatic activity of omega-3 fatty acid desaturase.
Inputs: 18:1-16:2-MGDG
Outputs: 18:1-16:3-MGDG
Location: cytosol
Catalysed by: Omega-3 fatty acid desaturase, omega-3 fatty acid desaturase activity (EC 1.14.99)
Followed by: step 7

Step 7. 18:1-16:3-MGDG->18:2-16:3-MGDG
18:1-16:3-MGDG is converted into 18:2-16:3-MGDG by enzymatic activity of omega-6 fatty acid desaturase.
Inputs: 18:1-16:3-MGDG
Outputs: 18:2-16:3-MGDG
Location: cytosol
Catalysed by: Omega-6-fatty acid desaturase, omega-6 fatty acid desaturase activity
Followed by: step 17

Step 8. 18:1-16:0-MGDG->18:2-16:0-MGDG
18:1-16:0-MGDG is converted into 18:2-16:0-MGDG by enzymatic activity of omega-6 fatty acid desaturase.
Inputs: 18:1-16:0-MGDG
Outputs: 18:2-16:0-MGDG
Location: cytosol
Catalysed by: Omega-6-fatty acid desaturase, omega-6 fatty acid desaturase activity
Followed by: step 9, step 11

Step 9. 18:2-16:0-MGDG->18:3-16:0-MGDG
18:2-16:0-MGDG is converted into 18:3-16:0-MGDG by enzymatic activity of omega-3 fatty acid desaturase.
Inputs: 18:2-16:0-MGDG
Outputs: 18:3-16:0-MGDG
Location: cytosol
Catalysed by: Omega-3 fatty acid desaturase, omega-3 fatty acid desaturase activity (EC 1.14.99)
Followed by: step 10

Step 10. 18:3-16:0-MGDG->18:3-16:1-MGDG
18:3-16:0-MGDG is converted into 18:3-16:1-MGDG by enzymatic activity of an unknown gene product.
Inputs: 18:3-16:0-MGDG
Outputs: 18:3-16:1-MGDG
Location: cytosol
Followed by: step 13

Step 11. 18:2-16:0-MGDG->18:2-16:1-MGDG
18:2-16:0-MGDG is converted into 18:2-16:1-MGDG by enzymatic activity of an unknown gene product.
Inputs: 18:2-16:0-MGDG
Outputs: 18:2-16:1-MGDG
Location: cytosol
Followed by: step 15, step 12

Step 12. 18:2-16:1-MGDG->18:3-16:1-MGDG
18:2-16:1-MGDG is converted into 18:3-16:1-MGDG by enzymatic activity of omega-3 fatty acid desaturase.
Inputs: 18:2-16:1-MGDG
Outputs: 18:3-16:1-MGDG
Location: cytosol
Catalysed by: Omega-3 fatty acid desaturase, omega-3 fatty acid desaturase activity (EC 1.14.99)
Followed by: step 13

Step 13. 18:3-16:1-MGDG->18:3-16:2-MGDG
18:3-16:1-MGDG is converted into 18:3-16:2-MGDG by enzymatic activity of omega-6 fatty acid desaturase.
Inputs: 18:3-16:1-MGDG
Outputs: 18:3-16:2-MGDG
Location: cytosol
Catalysed by: Omega-6-fatty acid desaturase, omega-6 fatty acid desaturase activity
Followed by: step 14

Step 14. 18:3-16:2-MGDG->18:3-16:3-MGDG
18:3-16:2-MGDG is converted into 18:32-16:3-MGDG by enzymatic activity of omega-3 fatty acid desaturase.
Inputs: 18:3-16:2-MGDG
Outputs: 18:3-16:3-MGDG
Location: cytosol
Catalysed by: Omega-3 fatty acid desaturase, omega-3 fatty acid desaturase activity (EC 1.14.99)

Step 15. 18:2-16:1-MGDG->18:2-16:2-MGDG
18:2-16:1-MGDG is converted into 18:2-16:2-MGDG by enzymatic activity of omega-6 fatty acid desaturase.
Inputs: 18:2-16:1-MGDG
Outputs: 18:2-16:2-MGDG
Location: cytosol
Catalysed by: Omega-6-fatty acid desaturase, omega-6 fatty acid desaturase activity
Followed by: step 16

Step 16. 18:2-16:2-MGDG->18:2-16:3-MGDG
18:2-16:2-MGDG is converted into 18:2-16:3-MGDG by enzymatic activity of omega-3 fatty acid desaturase.
Inputs: 18:2-16:2-MGDG
Outputs: 18:2-16:3-MGDG
Location: cytosol
Catalysed by: Omega-3 fatty acid desaturase, omega-3 fatty acid desaturase activity (EC 1.14.99)
Followed by: step 17

Step 17. 18:2-16:3-MGDG->18:3-16:3-MGDG
18:2-16:3-MGDG is converted into 18:3-16:3-MGDG by enzymatic activity of omega-3 fatty acid desaturase.
Inputs: 18:2-16:3-MGDG
Outputs: 18:3-16:3-MGDG
Location: cytosol
Catalysed by: Omega-3 fatty acid desaturase, omega-3 fatty acid desaturase activity (EC 1.14.99)

Step 18. 18:2-18:2-DGDG->18:3-18:2-DGDG
18:2-18:2-DGDG is converted into 18:3-18:2-DGDG by enzymatic activity of omega-3 fatty acid desaturase.
Inputs: 18:2-18:2-DGDG
Outputs: 18:3-18:2-DGDG
Location: cytosol
Catalysed by: Omega-3 fatty acid desaturase, omega-3 fatty acid desaturase activity (EC 1.14.99)
Followed by: step 19

Step 19. 18:3-18:2-DGDG->18:3-18:3-DGDG
18:3-18:2-DGDG is converted into 18:3-18:3-DGDG by enzymatic activity of omega-3 fatty acid desaturase.
Inputs: 18:3-18:2-DGDG
Outputs: 18:3-18:3-DGDG
Location: cytosol
Catalysed by: Omega-3 fatty acid desaturase, omega-3 fatty acid desaturase activity (EC 1.14.99)

Step 20. 18:2-18:2-DGDG->18:2-18:3-DGDG
18:2-18:2-DGDG is converted into 18:2-18:3-DGDG by enzymatic activity of omega-3 fatty acid desaturase.
Inputs: 18:2-18:2-DGDG
Outputs: 18:2-18:3-DGDG
Location: cytosol
Catalysed by: Omega-3 fatty acid desaturase, omega-3 fatty acid desaturase activity (EC 1.14.99)
Followed by: step 21

Step 21. 18:2-18:3-DGDG->18:3-18:3-DGDG
18:2-18:3-DGDG is converted into 18:3-18:3-DGDG by enzymatic activity of omega-3 fatty acid desaturase.
Inputs: 18:2-18:3-DGDG
Outputs: 18:3-18:3-DGDG
Location: cytosol
Catalysed by: Omega-3 fatty acid desaturase, omega-3 fatty acid desaturase activity (EC 1.14.99)

Step 22. 18:1-16:0-DGDG->18:2-16:0-DGDG
18:1-16:0-DGDG is converted into 18:2-16:0-DGDG by enzymatic activity of omega-6 fatty acid desaturase.
Inputs: 18:1-16:0-DGDG
Outputs: 18:2-16:0-DGDG
Location: cytosol
Catalysed by: Omega-6-fatty acid desaturase, omega-6 fatty acid desaturase activity
Followed by: step 23

Step 23. 18:2-16:0-DGDG->18:3-16:0-DGDG
18:2-16:0-DGDG is converted into 18:3-16:0-DGDG by enzymatic activity of omega-3 fatty acid desaturase.
Inputs: 18:2-16:0-DGDG
Outputs: 18:3-16:0-DGDG
Location: cytosol
Catalysed by: Omega-3 fatty acid desaturase, omega-3 fatty acid desaturase activity (EC 1.14.99)

Step 24. 18:2-18:2-MGDG->18:2-18:3-MGDG
18:2-18:2-MGDG is converted into 18:2-18:3-MGDG by enzymatic activity of omega-3 fatty acid desaturase.
Inputs: 18:2-18:2-MGDG
Outputs: 18:2-18:3-MGDG
Location: cytosol
Catalysed by: Omega-3 fatty acid desaturase, omega-3 fatty acid desaturase activity (EC 1.14.99)
Followed by: step 25

Step 25. 18:2-18:3-MGDG->18:3-18:3-MGDG
18:2-18:3-MGDG is converted into 18:3-18:3-MGDG by enzymatic activity of omega-3 fatty acid desaturase.
Inputs: 18:2-18:3-MGDG
Outputs: 18:3-18:3-MGDG
Location: cytosol
Catalysed by: Omega-3 fatty acid desaturase, omega-3 fatty acid desaturase activity (EC 1.14.99)

Step 26. 18:2-18:2-MGDG->18:3-18:2-MGDG
18:2-18:2-MGDG is converted into 18:3-18:2-MGDG by enzymatic activity of omega-3 fatty acid desaturase.
Inputs: 18:2-18:2-MGDG
Outputs: 18:3-18:2-MGDG
Location: cytosol
Catalysed by: Omega-3 fatty acid desaturase, omega-3 fatty acid desaturase activity (EC 1.14.99)
Followed by: step 27

Step 27. 18:3-18:2-MGDG->18:3-18:3-MGDG
18:3-18:2-MGDG is converted into 18:3-18:3-MGDG by enzymatic activity of omega-3 fatty acid desaturase.
Inputs: 18:3-18:2-MGDG
Outputs: 18:3-18:3-MGDG
Location: cytosol
Catalysed by: Omega-3 fatty acid desaturase, omega-3 fatty acid desaturase activity (EC 1.14.99)

Step 28. 16:0-18:2-DGDG->16:0-18:3-DGDG
16:0-18:2-DGDG is converted into 16:0-18:3-DGDG by enzymatic activity of omega-3 fatty acid desaturase.
Inputs: 16:0-18:2-DGDG
Outputs: 16:0-18:3-DGDG
Location: cytosol
Catalysed by: Omega-3 fatty acid desaturase, omega-3 fatty acid desaturase activity (EC 1.14.99)

Members (7): LOC_OS03G18070, LOC_OS07G23430.1, LOC_OS11G01340, Os02g0716500, Os07g0416900, Os07g0693800, Os12g0104400
Oryza glaberrima genes: LOC127781876

Pathway: Glycolipid desaturation
Plant Reactome R-OSA-1119300

Part of: Fatty acid and lipid metabolism

glycolipid desaturation
Developed by Gramene.org